Naringenin in DCM
Oxidative stress signaling in the pathogenesis of diabetic cardiomyopathy and the potential therapeutic role of antioxidant naringenin. Nan Xu, et al. Redox Rep. 2023 Sep 25;28(1):2246720. PMC10538464, F3

The role of naringenin in DCM. Naringenin can inhibit the activation of ARG/RAGE, NOXs and NF-κB signaling pathways, and promote the activation of Nrf2 signaling. Naringenin, by altering the expression of these signaling pathways, can reduce the structural changes of cardiac muscle cells in many ways and alleviate heart failure.

Text mining of the figure suggests these Homo sapiens genes: GABPA, NFE2L2, NFKB1, HMOX1, SOD1, SOD2, SOD3, NQO1, DECR1, TNF, IL6
